SynGO synapse annotation of Gabbr1
GO-CAM causal activity model. Organism: Rattus norvegicus.
Rationale: Using preembedding immunohistochemical methods combined with quantitative analysis of GABAB receptor subunit immunoreactivity, this study provides a detailed description of the cellular and subcellular localization of GABAB1a/b and GABAB2 in the rat hippocampus: 1) GABAB1a/b and GABAB2 are colocalized and likely to form heterodimerized functional GABAB receptors in hippocampal neurons. 2) Both subunits were observed on presynaptic and, more abundantly, on postsynaptic elements 3) Presynaptic GABAB receptor subunits are found to be localized to GABAergic and putative glutamatergic axon terminals. The subunits are detected at the extrasynaptic membrane but also at the presynaptic membrane specialization. 4) The majority of postsynaptic subunits were localized to the extrasynaptic membrane of dendritic spines and shafts of principal cells and interneurons.. Experimental description: M&M: Twenty-three adult male Wistar rats were used in the present study.

Annotated activities:
1. activity of Gabbr1 [electron microscopy, immunodetection assay: PMID 14657159]
   occurs in: postsynaptic membrane (part of GABA-ergic synapse (part of hippocampal formation)) [PMID 14657159]
2. activity of Gabbr1 [electron microscopy, immunodetection assay: PMID 14657159]
   occurs in: postsynaptic membrane (part of glutamatergic synapse (part of hippocampal formation)) [PMID 14657159]

Gene products: Gabbr1